Terpenoid backbone biosynthesis in an organism that the file does not name
Subsystem of Published model iCB925, a genome-scale metabolic model of an organism that the file does not name. It holds 1 reaction and 1 gene.
The model file names no subsystems; reactions are grouped by the subsystem or pathway that their identifiers have in BiGG, VMH, KEGG or MetaCyc, so a group may be only a fragment of its pathway.

1. MECDPDH3
   2mecdp + fdxrd + h => fdxox + h2mb4p + h2o  (cytoplasm)
   Genes: Cbei_1197